# L10_leader regulon

Organism: Clostridium beijerincki NCIMB 8052
Source: RegPrecise 3
Regulator type: RNA regulatory element
Size: 2 genes in 1 operons
Method: comparative genomics reconstruction; positions are relative to the first gene's start codon

Regulated operons:
- rplJ-rplL. Element: AAAAGAAAATATTTT... at -158 (score 72.4). Genes: rplJ (Cbei_0142): LSU ribosomal protein L10p (P0); rplL (Cbei_0143): LSU ribosomal protein L7/L12 (P1/P2).

Biological process: Ribosome biogenesis
Regulator family: RF00557
Regulog: L10_leader - Clostridiaceae
